Organism: Klebsiella pneumoniae subsp. pneumoniae MGH 78578
Source: RegPrecise 3 (part 2 of 2)
Regulator type: Transcription factor
Regulation mode: activator (repressor)
Size: 378 genes in 196 operons
Method: comparative genomics reconstruction; positions are relative to the first gene's start codon

Regulated operons:
- ompW. Sites: CATTGCGATCGGTAGCAAAAAT at -101 (score 3.9); TAGTGTGATCTAAAACAGATCA at -45 (score 4). Genes: ompW (KPN_01248): outer membrane protein W.
- pck. Sites: GAAAGCGATTACATTCACATTT at -242 (score 3.7); CTTCGTGACAGGAGTCACCGTT at -138 (score 3.7). Genes: pck (KPN_03773): Phosphoenolpyruvate carboxykinase [ATP] (EC 4.1.1.49).
- pldB-yigL. Site: TTGTGTGATACACGGTAAAAAA at -56 (score 3.8). Genes: pldB (KPN_04321): Lysophospholipase L2 (EC 3.1.1.5); yigL (KPN_04322): Hydrolase (HAD superfamily).
- ppiA. Sites: TATTGTGAAATGGGTTATCTTT at -189 (score 3.9); TAATGTGATCTGCATCACGCTT at -158 (score 5.3). Genes: ppiA (KPN_03749): Peptidyl-prolyl cis-trans isomerase ppiA precursor (EC 5.2.1.8).
- fsaB-gldA. Site: AAATGTGATCTAAATCATCCTT at -139 (score 4.9). Genes: fsaB (KPN_04242): fructose 6-phosphate aldolase 2; gldA (KPN_04241): Glycerol dehydrogenase (EC 1.1.1.6).
- ptsG. Site: AAACGTGATAGCCGTCAAACAA at -155 (score 4.4). Genes: ptsG (KPN_01099): PTS system, glucose-specific IIB component (EC 2.7.1.69) / PTS system, glucose-specific IIC component (EC 2.7.1.69).
- ptsH-ptsI-crr. Site: TTTTATGATTTGGTTCAAGTCT at -206 (score 4). Genes: ptsH (KPN_02762): PTS system phosphocarrier protein; ptsI (KPN_02763): Phosphoenolpyruvate-protein phosphotransferase of PTS system (EC 2.7.3.9); crr (KPN_02764): PTS system, glucose-specific IIA component (EC 2.7.1.69).
- rcsA. Site: TGTTTTTAATTCGGTCACACTA at -195 (score 3.7). Genes: rcsA (KPN_02421): Colanic acid capsular biosynthesis activation accesory protein RcsA, co-regulator with RcsB.
- rhaB-rhaA-rhaD. Site: AACTGTGATGTCCCTCACGGTC at -128 (score 4.2). Genes: rhaB (KPN_04213): rhamnulokinase; rhaA (KPN_04212): L-rhamnose isomerase; rhaD (KPN_04211): rhamnulose-1-phosphate aldolase.
- rhaS-rhaR. Site: GACCGTGAGGGACATCACAGTT at -204 (score 3.8). Genes: rhaS (KPN_04214): L-rhamnose operon regulatory protein RhaS; rhaR (KPN_04215): L-rhamnose operon transcriptional activator RhaR.
- rhaT. Site: TTTTGTGATGTAGAACAACTAA at -149 (score 4.7). Genes: rhaT (KPN_04216): L-rhamnose-proton symport.
- sdaC-sdaB. Site: ATTTGAGATCGCGATCACTGAT at -158 (score 4.2). Genes: sdaC (KPN_03139): Serine transporter; sdaB (KPN_03140): L-serine dehydratase 1.
- serA. Site: TTTGGTGACTTCTGTCACATTT at -214 (score 4.6). Genes: serA (KPN_03348): D-3-phosphoglycerate dehydrogenase.
- sodA. Site: TTAGTTGTTCTACATCACAAAA at -150 (score 4). Genes: sodA (KPN_04217): Manganese superoxide dismutase (EC 1.15.1.1).
- spr. Sites: TAGGGTAATCTCGTTCTCGTTT at -292 (score 3.6); AATTGTGCGTGACTGCACAAAT at -234 (score 4.2). Genes: spr (KPN_02608): predicted peptidase, outer membrane lipoprotein.
- scrT. Sites: ATTTTTGATCGCGATCGCATCT at -135 (score 4.4); TTTTGTGATTAACATCATATAT at -94 (score 5.1); TTTTGTTAACGTTACCATAATT at -46 (score 3.6). Genes: scrT (KPN_03262): Sucrose permease, major facilitator superfamily.
- srlA-srlE-srlB-srlD-srlR-srlQ. Site: TTTTGCGATCCATTTAACACTT at -92 (score 4.6). Genes: srlA (KPN_03037): PTS system, glucitol/sorbitol-specific IIC component (EC 2.7.1.69); srlE (KPN_03038): PTS system, glucitol/sorbitol-specific IIB component and second of two IIC components (EC 2.7.1.69); srlB (KPN_03039): PTS system, glucitol/sorbitol-specific IIA component (EC 2.7.1.69); srlD (KPN_03040): Sorbitol-6-phosphate 2-dehydrogenase (EC 1.1.1.140); srlR (KPN_03042): Transcriptional repressor for glucitol operon, DeoR family; srlQ (KPN_03043): Glucitol operon SrlQ protein.
- araT-abfA. Site: CATTGTTATCTGCTTCACACTT at -171 (score 4.7). Genes: araT (KPN_00115): putative permease of the Na+:galactoside symporter family; abfA (KPN_00114): Alpha-L-arabinofuranosidase II precursor (EC 3.2.1.55).
- CKO_00488. Sites: AACTGTGATACACCTCCCAAAG at -155 (score 4.2); AGTTATAATGCGATTCGCAGAT at -53 (score 3.6). Genes: CKO_00488 (KPN_01748): LacI-family transcriptional regulator.
- CKO_03591-CKO_03590-CKO_03589-CKO_03588-CKO_03587-CKO_03586-CKO_03585-CKO_03584. Sites: TGTTGTGATACATCTCACGCCA at -172 (score 4.3); ATATGTGGAGTCGATCACCTAA at -121 (score 4.2). Genes: CKO_03591 (KPN_04633): hypothetical protein; CKO_03590 (KPN_04634): putative cytoplasmic protein; CKO_03589 (KPN_04635): putative cytoplasmic protein; CKO_03588 (KPN_04636): putative inner membrane protein; CKO_03587 (KPN_04637): putative inner membrane protein; CKO_03586 (KPN_04638): dihydroorotase; CKO_03585 (KPN_04639): hypothetical protein; CKO_03584 (KPN_04640): hypothetical protein.
- talA-tktB. Site: TTTGGTTATGTACCTCATCAAT at -80 (score 3.7). Genes: talA (KPN_02798): Transaldolase (EC 2.2.1.2); tktB (KPN_02799): Transketolase (EC 2.2.1.1).
- tdcA-tdcB-tdcC-tdcD-tdcE. Sites: CTTTGTGAGAGCTCTCACATAA at -82 (score 4.6); AATTGCGATTTGTTACACTTTC at -54 (score 3.7). Genes: tdcA (KPN_02296): Threonine catabolic operon transcriptional activator TdcA; tdcB (KPN_02295): Threonine dehydratase, catabolic (EC 4.3.1.19); tdcC (KPN_02294): L-threonine/L-serine permease; tdcD (KPN_02293): Propionate kinase (EC 2.7.2.15) / Acetate kinase (EC 2.7.2.1); tdcE (KPN_02292): 2-ketobutyrate formate-lyase (EC 2.3.1.-) / Pyruvate formate-lyase (EC 2.3.1.54).
- tesB. Site: AAGTGTGGCACAGATCTCAGAT at -139 (score 3.8). Genes: tesB (KPN_00415): Acyl-CoA thioesterase II (EC 3.1.2.-).
- tsx. Site: TTATGTGAAACAACACGTATTT at -131 (score 3.8). Genes: tsx (KPN_00363): Nucleoside-specific channel-forming protein Tsx precursor.
- udp. Sites: TAATGTGATGTGTATCACTATT at -143 (score 5.2); CTTGGTGACTATCATCACAAAA at -91 (score 4.1). Genes: udp (KPN_04327): Uridine phosphorylase (EC 2.4.2.3).
- ushA. Sites: AATTATTATCCAACTAACATAC at -125 (score 3.9); AGGTTTGAAGGAAGTCGCAATT at -94 (score 3.7). Genes: ushA (KPN_00461): UDP-sugar hydrolase (EC 3.6.1.45); 5'-nucleotidase (EC 3.1.3.5).
- uxaC-uxaA. Sites: AAAGTTGAGAGCTGTCACAAAA at -251 (score 3.8); TTTATTGATCTAACTCACGAAA at -129 (score 4.4). Genes: uxaC (KPN_03520): Uronate isomerase (EC 5.3.1.12); uxaA (KPN_03519): Altronate hydrolase (EC 4.2.1.7).
- xylA-xylB. Site: TTTTGCGAGCTGGCGCACGTTT at -234 (score 4.1). Genes: xylA (KPN_03929): Xylose isomerase (EC 5.3.1.5); xylB (KPN_03928): Xylulose kinase (EC 2.7.1.17).
- xylF-xylG-xylH-xylR. Site: AAATACGATCGCCGTCATAATT at -234 (score 3.8). Genes: xylF (KPN_03930): Xylose ABC transporter, periplasmic xylose-binding protein XylF; xylG (KPN_03931): D-xylose transport ATP-binding protein XylG; xylH (KPN_03932): Xylose ABC transporter, permease protein XylH; xylR (KPN_03933): Xylose activator XylR (AraC family).
- yadI. Site: ATCTTTGACTCCCATCACCGAT at -69 (score 3.8). Genes: yadI (KPN_00137): predicted PTS Enzyme IIA.
- cdaR. Site: TTCTGTGACCGCCCCCACAACT at -57 (score 3.8). Genes: cdaR (KPN_00177): carbohydrate diacid regulator.
- yafK. Site: AAATGCGAGCTATTGCGCAAAG at -208 (score 3.7). Genes: yafK (KPN_00238): hypothetical protein.
- ybaY. Site: ATCTGAGATCTGTGCCACACTT at -99 (score 3.8). Genes: ybaY (KPN_00416): Glycoprotein-polysaccharide metabolism.
- ybeD-lipB. Site: AAGTGTGATTTCCATCCCCATA at -97 (score 4.4). Genes: ybeD (KPN_00663): hypothetical protein; lipB (KPN_00662): Octanoate-[acyl-carrier-protein]-protein-N-octanoyltransferase.
- ybhP-ybhO-ybhN. Site: TTTTGTGACGTCTACTACACTA at -56 (score 4.2). Genes: ybhP (KPN_00818): hypothetical protein; ybhO (KPN_00817): Cardiolipin synthetase (EC 2.7.8.-); ybhN (KPN_00816): hypothetical protein.
- ybhQ. Site: TAGTGTAGTAGACGTCACAAAA at -97 (score 3.8). Genes: ybhQ (KPN_00819): putative inner membrane protein.
- KPN_00825-ybiH-ybhG-ybhF-ybhS-ybhR. Sites: AAATGAAACGGTATTCAAAAAA at -224 (score 3.6); AATTGTTAAGCCCATCACAAAT at -118 (score 4.7). Genes: KPN_00825: putative bacterial regulatory protein, LysR; ybiH (KPN_00824): putative transcriptional regulator; ybhG (KPN_00823): hypothetical protein; ybhF (KPN_00822): ABC transporter-related protein; ybhS (KPN_00821): ABC-2 type transporter; ybhR (KPN_00820): ABC-2 type transporter.
- ycdZ. Site: TACTGTGTTTTAGATCGCATTC at -52 (score 4.1). Genes: ycdZ (KPN_01059): hypothetical protein.
- ycfQ. Site: TAATGTGATCTATGTCACACGT at -227 (score 4.8). Genes: ycfQ (KPN_01109): hypothetical protein.
- ycfR. Site: ACGTGTGACATAGATCACATTA at -95 (score 4.9). Genes: ycfR (KPN_01110): hypothetical protein.
- ycgB. Site: TATGGTGACTTAACTCACAGCA at -174 (score 4). Genes: ycgB (KPN_02310): hypothetical protein.
- ychE. Site: TTACGTGATTTAGATCAAGTAT at -261 (score 4.8). Genes: ychE (KPN_02198): putative channel protein.
- ychH. Site: TAATGTGATCGTGGACGCACTC at -100 (score 4.1). Genes: ychH (KPN_02241): membrane protein.
- ydcI. Site: TTTTGCTATCTGGTTATCAAAT at -75 (score 3.8). Genes: ydcI (KPN_01950): putative transcriptional regulators, LysR family.
- sotB. Site: AAATGAGACGCAGATCACAAAA at -94 (score 4.8). Genes: sotB (KPN_01628): Probable sugar efflux transporter.
- ydhP. Sites: TTTTGTCATTTCGTTCACTTTT at -99 (score 4.3); TTTTGTGATTGATGTCATGCTT at -73 (score 4.4). Genes: ydhP (KPN_01995): hypothetical protein.
- msrB-b1777. Site: AAACGTGATTTAAGTCACAATT at -135 (score 5.1). Genes: msrB (KPN_01198): methionine sulfoxide reductase B; b1777 (KPN_01199): conserved hypothetical protein.
- hexR. Site: AAATACGACCCTGATCATGTAA at -134 (score 3.6). Genes: hexR (KPN_02368): Phosphogluconate repressor HexR, RpiR family.
- yejG. Site: AAAGTTGTTTTGGATCACAGAA at -204 (score 3.8). Genes: yejG (KPN_02614): hypothetical protein.
- yfeO. Site: TTTAGCGACACAGGTCACATTT at -192 (score 4.3). Genes: yfeO (KPN_02739): Chloride channel protein.
- yfeR. Site: AAAATTGATTTATTGCATCTAT at -112 (score 3.6). Genes: yfeR (KPN_02755): transcriptional regulator, LysR family.
- yffB-dapE. Sites: TAATGTGACGTAGAGCAACCTC at -218 (score 4); TAATGTTAAAGCCCTCACATCA at -179 (score 4). Genes: yffB (KPN_02804): FIG138056: a glutathione-dependent thiol reductase; dapE (KPN_02805): N-succinyl-L,L-diaminopimelate desuccinylase (EC 3.5.1.18).
- raiA. Site: AAATGTGATTTATATCACACAT at -88 (score 5.6). Genes: raiA (KPN_02919): stationary phase translation inhibitor and ribosome stability factor.
- grcA. Site: TTTATTGATTTATATCAAGGAA at -124 (score 3.9). Genes: grcA (KPN_02902): Autonomous glycyl radical cofactor.
- ygbI. Sites: TAATGTGATTTAATGATAGAAT at -271 (score 3.6); ATATGTGAGAGTTATCACGAAT at -230 (score 4.7). Genes: ygbI (KPN_01606): Hypothetical transcriptional regulator ygbI.
- ygbI. Sites: TAATGTGATTTAATGATAGAAT at -233 (score 3.6); TTATGTGAGAGTTATCACGAAT at -192 (score 4.7). Genes: ygbI (KPN_pKPN4p07051): Hypothetical transcriptional regulator ygbI.
- ygbJ-ygbK. Site: ATTCGTGATAACTCTCACATAT at -91 (score 5). Genes: ygbJ (KPN_01605): D-beta-hydroxybutyrate dehydrogenase (EC 1.1.1.30); ygbK (KPN_01604): hypothetical protein.
- yhaM. Site: CGCTGTGAGCAGATTAACAAAA at -230 (score 3.6). Genes: yhaM (KPN_04419): hypothetical protein.
- elbB-mtgA. Sites: ATTTGTTACATGAATCAGTAAA at -93 (score 3.6); ATATGTGAAGCATAGCGAGTTA at -71 (score 3.8). Genes: elbB (KPN_03618): sigma cross-reacting protein 27A (SCRP-27A); mtgA (KPN_03617): monofunctional biosynthetic peptidoglycan transglycosylase.
- yhcN. Sites: TATTGTAACTATTAACGCACAA at -106 (score 3.6); TTTTGTGATGAGGGTCACGAAA at -37 (score 5). Genes: yhcN (KPN_03646): hypothetical protein.
- yhcR-aaeA-aaeB. Sites: AAAAGTGATTTAGATCACACAT at -116 (score 5.2); TATTGTTAGCTACATAATAAAC at -63 (score 3.7). Genes: yhcR (KPN_03651): hypothetical protein; aaeA (KPN_03650): p-hydroxybenzoic acid efflux system component; aaeB (KPN_03649): p-hydroxybenzoic acid efflux system component.
- yhfC. Sites: AAGCGTGATGCAGATCACATTA at -140 (score 5.3); AAAGATAACCCATTTCACAATA at -109 (score 3.7). Genes: yhfC (KPN_03750): Predicted purine nucleoside transporter, MFS superfamily.
- yhjE. Site: TTGTGTGAAGCATTTCATAGAA at -154 (score 4.3). Genes: yhjE (KPN_03874): Inner membrane metabolite transport protein YhjE.
- uraA1. Site: TGATGCGATTTAGCATACAAAA at -143 (score 3.7). Genes: uraA1 (KPN_04013): Xanthine permease.
- yicG. Site: AATCGTGATCCTGCGCACAAAT at -55 (score 4.9). Genes: yicG (KPN_03994): Putative inner membrane protein.
- yidA. Site: TTTTTTGAGCGGAATCGCGTTA at -56 (score 4.1). Genes: yidA (KPN_04101): Phosphatase YidA.
- yifB. Site: TTATATGAAAAAAATCAAAAAT at -226 (score 4.1). Genes: yifB (KPN_04266): magnesium chelatase family protein.
- yjcB. Site: AAGTGTGATATAGTTCACACAA at -143 (score 5.4). Genes: yjcB (KPN_04460): hypothetical protein.
- cstA2-yjiX-yjiA. Site: TATTGTGAGCTTAATCACACAT at -231 (score 5.2). Genes: cstA2 (KPN_04776): Carbon starvation protein A paralog; yjiX (KPN_04775): hypothetical protein; yjiA (KPN_04774): ATP-binding protein.
- yjtD. Site: TTTAGTGATTTTTGTTGCAAAT at -94 (score 4). Genes: yjtD (KPN_04857): RNA methyltransferase, TrmH family, group 1.
- mlc. Site: AAATGTGCGGTAAATCACAAGG at -104 (score 3.8). Genes: mlc (KPN_01574): ROK family transcriptional regulatory protein.
- yohC. Site: TTCTGTGCTGTACATAAAATAA at -123 (score 4.1). Genes: yohC (KPN_02574): hypothetical protein.
- yohJ-yohK. Site: TGATGTGATCGGTAGCACATTT at -68 (score 5). Genes: yohJ (KPN_02582): LrgA family protein; yohK (KPN_02583): LrgB family protein.
- yqeF. Site: CTTTGTGATTGGCTTCACTTTT at -105 (score 4.6). Genes: yqeF (KPN_03268): Acetyl-CoA acetyltransferase (EC 2.3.1.9).
- rpiA. Site: TTGTGTGATCTGCATCGCAGGG at -82 (score 3.9). Genes: rpiA (KPN_03349): Ribose 5-phosphate isomerase A (EC 5.3.1.6).
- yrdA. Site: TTGTGTGAAGTGATTCACATCT at -221 (score 4.6). Genes: yrdA (KPN_03680): carbonic anhydrase, family 3.
- igaA. Site: TTGTGCGATACGCAACACGCTT at -282 (score 3.8). Genes: igaA (KPN_03769): IgaA: a membrane protein that prevents overactivation of the Rcs regulatory system.
- zwf. Site: TTACATGATCAGGGTCGTATTT at -225 (score 3.8). Genes: zwf (KPN_02367): Glucose-6-phosphate 1-dehydrogenase (EC 1.1.1.49).
- adhE. Site: ATACTTGATCTAAATCACGTAA at -237 (score 4.7). Genes: adhE (KPN_02199): Alcohol dehydrogenase (EC 1.1.1.1); Acetaldehyde dehydrogenase (EC 1.2.1.10).
- folE-yeiB. Site: TTCTGTGCGCCACCTCACGCAC at -84 (score 3.5). Genes: folE (KPN_02591): GTP cyclohydrolase I; yeiB (KPN_02590): conserved inner membrane protein.
- galS. Sites: GATAACGATCTCGATCACAATC at -160 (score 3.3); CCGTGTGACCTCACTCACGCAG at -109 (score 3.4); TGACGTGCTGTAATTCTCTTAA at -33 (score 3.6). Genes: galS (KPN_02589): Mgl repressor and galactose ultrainduction factor GalS, HTH-type transcriptional regulator.
- sbmC. Site: CTCTGTGAATTCGCGCACATAC at -88 (score 3.6). Genes: sbmC (KPN_02467): DNA gyrase inhibitor.
- lpdA. Site: AATTGTTAACAATTTTGTAAAA at -105 (score 3.3). Genes: lpdA (KPN_00120): Dihydrolipoamide dehydrogenase of pyruvate dehydrogenase complex (EC 1.8.1.4) @ Dihydrolipoamide dehydrogenase (EC 1.8.1.4).
- metK. Site: AAATGCGACCGCCATCAAAAAA at -199 (score 4.3). Genes: metK (KPN_03375): S-adenosylmethionine synthetase (EC 2.5.1.6).
- lsrR-ydeV. Site: TTTTGCCAGTCGGCTCACACTT at -75 (score 3.7). Genes: lsrR (KPN_03508): LsrR, transcriptional repressor of lsr operon; ydeV (KPN_03509): putative kinase.
- paaN. Sites: TTATGTGAATCACTTTGTTTAT at -246 (score 3.3); TTTTGTGATAATCTCCGCAAAA at -177 (score 4.4). Genes: paaN (KPN_01468): Phenylacetic acid degradation protein PaaN, ring-opening aldehyde dehydrogenase (EC 1.2.1.3).
- acnB. Site: TTTTGTAAACAGATTAACACCT at -260 (score 3.5). Genes: acnB (KPN_00124): Aconitate hydratase 2 (EC 4.2.1.3).
- fepA-entD. Site: TAGCGTGACTTTTTTAATTAAT at -239 (score 3.4). Genes: fepA (KPN_00602): iron-enterobactin outer membrane transporter; entD (KPN_00601): 4'-phosphopantetheinyl transferase (EC 2.7.8.-) [enterobactin] siderophore.
- hupB. Site: AATAGTGATTCTGCGCAAATTG at -214 (score 4). Genes: hupB (KPN_00402): HU, DNA-binding transcriptional regulator, beta subunit.
- paaA-paaB-paaC-paaD-paaE-paaF-paaG-paaH. Sites: CATTGTGATCGCGATGGCGTTA at -197 (score 3.8); TTTTGCGGAGATTATCACAAAA at -131 (score 3.7). Genes: paaA (KPN_01469): predicted multicomponent oxygenase/reductase subunit for phenylacetic acid degradation; paaB (KPN_01470): predicted multicomponent oxygenase/reductase subunit for phenylacetic acid degradation; paaC (KPN_01471): predicted multicomponent oxygenase/reductase subunit for phenylacetic acid degradation; paaD (KPN_01472): predicted multicomponent oxygenase/reductase subunit for phenylacetic acid degradation; paaE (KPN_01473): predicted multicomponent oxygenase/reductase subunit for phenylacetic acid degradation; paaF (KPN_01474): enoyl-CoA hydratase-isomerase; paaG (KPN_01475): enoyl-CoA hydratase; paaH (KPN_01476): 3-hydroxybutyryl-CoA dehydrogenase.
- csgD. Site: TTTGGTAATACAAATAACTTTT at -275 (score 3.5). Genes: csgD (KPN_03383): DNA-binding transcriptional activator in two-component regulatory system.
- serC-aroA. Site: TTGTGTGACGGCGGCCGCGTTT at -145 (score 3.7). Genes: serC (KPN_00935): Phosphoserine aminotransferase (EC 2.6.1.52); aroA (KPN_00936): 5-Enolpyruvylshikimate-3-phosphate synthase (EC 2.5.1.19).
- prpR. Site: TTATGTGTTGCAAATCGCAACA at -81 (score 4.1). Genes: prpR (KPN_02992): Propionate catabolism operon regulatory protein PrpR.
- cyaA. Site: AGGTGTTAAATTGATCACGTTT at -147 (score 4). Genes: cyaA (KPN_04305): Adenylate cyclase (EC 4.6.1.1).
- uhpT. Site: AAGCGTGATGTAGCTCACCCTT at -153 (score 4.8). Genes: uhpT (KPN_04069): Hexose phosphate transport protein UhpT.
- yhfA. Site: TAATGTGAACTCCTCTGCATAC at -188 (score 3.5). Genes: yhfA (KPN_03742): hypothetical protein.
- aldB. Site: TGTTGCGATTTGCAACACATAA at -205 (score 4.4). Genes: aldB (KPN_02991): Aldehyde dehydrogenase B (EC 1.2.1.22).
- ugpB-ugpA-ugpE-ugpC-ugpQ. Site: TATTTTTCTGTAATTCGAACAT at -88 (score 3.4). Genes: ugpB (KPN_03813): Glycerol-3-phosphate ABC transporter, periplasmic glycerol-3-phosphate-binding protein (TC 3.A.1.1.3); ugpA (KPN_03812): SN-glycerol-3-phosphate transport system permease protein UgpA (TC 3.A.1.1.3); ugpE (KPN_03811): SN-glycerol-3-phosphate transport system permease protein UgpE (TC 3.A.1.1.3); ugpC (KPN_03810): SN-glycerol-3-phosphate transport ATP-binding protein UgpC (TC 3.A.1.1.3); ugpQ (KPN_03809): Glycerophosphoryl diester phosphodiesterase (EC 3.1.4.46).
- ulaA-ulaB-ulaC-ulaD-ulaE-ulaF. Sites: TATTGCGGCGCGCGTCACATTT at -125 (score 4); TGTTGTGATTATTTTTGATTAT at -88 (score 3.3). Genes: ulaA (KPN_04586): Ascorbate-specific PTS system, EIIC component; ulaB (KPN_04587): Ascorbate-specific PTS system, EIIB component (EC 2.7.1.69); ulaC (KPN_04588): Ascorbate-specific PTS system, EIIA component (EC 2.7.1.-); ulaD (KPN_04589): 3-keto-L-gulonate-6-phosphate decarboxylase UlaD (EC 4.1.1.85) (L-ascorbate utilization protein D); ulaE (KPN_04590): L-ribulose-5-phosphate 3-epimerase UlaE (EC 5.1.3.22) (L-ascorbate utilization protein E); ulaF (KPN_04591): L-ribulose-5-phosphate 4-epimerase UlaF (EC 5.1.3.4) (L-ascorbate utilization protein F).
- proP. Site: TGATATAACCTGCATCGCTAAT at -105 (score 3.2). Genes: proP (KPN_00010): L-Proline/Glycine betaine transporter ProP.
- hupA. Site: AAACGTGATTTACCGCCTGAAT at -179 (score 3.4). Genes: hupA (KPN_04382): DNA-binding protein HU-alpha (HU-2).
- mtlA-mtlD-mtlR. Sites: TTTTGTGATCATCATCACTAAA at -208 (score 4.9); TCATGTGATCCAAATCACATAA at -164 (score 5.2); TTCAGTGCCAGATTTCGCACTA at -115 (score 3.4). Genes: mtlA (KPN_03942): PTS system, mannitol-specific IIC component (EC 2.7.1.69) / PTS system, mannitol-specific IIB component (EC 2.7.1.69) / PTS system, mannitol-specific IIA component (EC 2.7.1.69); mtlD (KPN_03943): Mannitol-1-phosphate 5-dehydrogenase (EC 1.1.1.17); mtlR (KPN_03944): Mannitol operon repressor.

Regulon: Crp regulon
Biological process: Carbon catabolism
Effector: Cyclic 3',5'-AMP
Regulator family: CRP
Regulator locus tag: KPN_03743
Regulog: Crp - Enterobacteriales
